Schematic illustration of the integrin-linked kinase-protein kinase B (ILK-PKB) signaling pathway
Therapeutic Chemical Screen Identifies Phosphatase Inhibitors to Reconstitute PKB Phosphorylation and Cardiac Contractility in ILK-Deficient Zebrafish. Alexander Pott, et al. Biomolecules. 2018 Dec;8(4):153. PMC6315389, F1

Schematic illustration of the integrin-linked kinase-protein kinase B (ILK-PKB) signaling pathway. Integrin-linked kinase forms, together with PINCH (particularly interesting Cys-His-rich protein) and parvin, the ILK-PINCH-parvin (IPP) complex and mediates signals from the extracellular matrix (ECM) to the cytoplasm through integrins. The phosphorylated downstream target PKB facilitates the expression of stretch responsive genes such as the atrial natriuretic factor (anf), thereby effectively transducing signals from the cardiac stretch sensor. Reduced PKB phosphorylation in ILK deficient main squeeze mutant zebrafish hearts was demonstrated to lead to impaired cardiac contractility and heart failure []. In this context, the inhibition of protein phosphatases (PP) by small chemical compounds that results in an increase of PKB phosphorylation might be a promising therapeutic approach to treat ILK-associated cardiomyopathies.

Automatic matches of the figure's words to Homo sapiens gene names (unchecked): VEGFB, AKT1, VEGFC, LIMS1, VEGFA, VEGFD, PGF, HESX1, ILK
